Metabolism of water-soluble vitamins and cofactors

Organism: Homo sapiens
Source: Reactome R-HSA-196849; GO: water-soluble vitamin biosynthetic process (GO:0042364)

Vitamins are a diverse group of organic compounds, required in small amounts in the diet. They have distinct biochemical roles, often as coenzymes, and are either not synthesized or synthesized only in limited amounts by human cells. Vitamins are classified according to their solubility, either fat-soluble or water-soluble. The physiological processes dependent on vitamin-requiring reactions include many aspects of intermediary metabolism, vision, bone formation, and blood coagulation, and vitamin deficiencies are associated with a correspondingly diverse and severe group of diseases.
Water-soluble vitamins include ascorbate (vitamin C) and the members of the B group: thiamin (vitamin B1), riboflavin (B2), niacin (B3), pantothenate (B5), pyridoxine (B6), biotin (B7), folate (B9), and cobalamin (B12). Metabolic processes annotated here include the synthesis of thiamin pyrophosphate (TPP) from thiamin (B1), the synthesis of FMN and FAD from riboflavin (B2), the synthesis of nicotinic acid (niacin - B3) from tryptophan, the synthesis of Coenzyme A from pantothenate (B5), features of the metabolism of folate (B9), the uptake, transport, and metabolism of cobalamin (B12), and molybdenum cofactor biosynthesis.

Part of: Metabolism of vitamins and cofactors
Contains the pathways:
- Vitamin B1 (thiamin) metabolism
- Vitamin B6 activation to pyridoxal phosphate
- Cobalamin (Cbl, vitamin B12) transport and metabolism
- Biotin transport and metabolism
- Vitamin C (ascorbate) metabolism
- Vitamin B2 (riboflavin) metabolism
- Metabolism of folate and pterines
- Nicotinate metabolism
- Vitamin B5 (pantothenate) metabolism
- Molybdenum cofactor biosynthesis

Participating genes (sub-pathways included) (125): AASDHPPT, ABCC1, ABCD4, ACACA, ACACB, ACP5, ALDH1L1, ALDH1L2, AMN, AOX1, BST1, BTD, CBLIF, CD320, CD38, COASY, CTRB1, CTRB2, CUBN, CYB5A, CYB5R3, DCAKD, DHFR, DHFR2, ENPP1, ENPP2, ENPP3, FASN, FLAD1, FOLR2, FPGS, GPHN, GSTO1, GSTO2, HLCS, LDLRAP1, LMBRD1, LRP2, MCCC1, MCCC2, MMAA, MMAB, MMACHC, MMADHC, MMUT, MOCOS, MOCS1, MOCS2, MOCS3, MTHFD1, MTHFD1L, MTHFD2, MTHFD2L, MTHFR, MTHFS, MTR, MTRR, NADK, NADK2, NADSYN1, NAMPT, NAPRT, NAXD, NAXE, NFS1, NMNAT1, NMNAT2, NMNAT3, NMRK1, NMRK2, NNMT, NT5E, NUDT12, NUDT8, PANK1, PANK2, PANK3, PANK4, PARP10, PARP14, PARP16, PARP4, PARP6, PARP8, PARP9, PC, PCCA, PCCB, PDXK, PDZD11, PNPO, PPCDC, PPCS, PRSS1, PRSS3, QPRT, RFK, RNLS, SHMT1, SHMT2, SLC19A1, SLC19A2, SLC19A3, SLC22A13, SLC23A1, SLC23A2, SLC25A16, SLC25A19, SLC25A32, SLC25A42, SLC25A51, SLC2A1, SLC2A3, SLC46A1, SLC52A1, SLC52A2, SLC52A3, SLC5A6, SLC5A8, TCN1, TCN2, THTPA, TPK1, VNN1, VNN2